# creB (response regulator in two-component regulatory system with CreC, creB, UniProt P08368)

Organism: Escherichia coli K-12

## Function
Member of the two-component regulatory system CreC/CreB involved in catabolic regulation.

## Reactions it takes part in
creB + CreC sensory histidine kinase - phosphorylated => CreB-Phosphorylated DNA-binding transcriptional regulator